Curated chemical-gene interactions, Comparative Toxicogenomics Database
Organism: Homo sapiens

Interactions in context:
- the compound inhibits the reaction [SLC22A2 protein results in increased uptake of 4-(4-dimethylaminostyryl)-1-methylpyridinium] (PMID 21599003)

Effects on cell and tissue processes:
- [Ribavirin affects steroid metabolic process] which results in increased abundance of the compound, in Lung, Cell Line, Tumor (PMID 36529159)

Compound: adrenosterone (MeSH C011657)
